Isopentenyl diphosphate biosynthesis via DXP pathway in Brucella melitensis biotype 1 (strain ATCC 23456 / CCUG 17765 / NCTC 10094 / 16M)

Class: Isoprenoid biosynthesis

Sub-pathway: isopentenyl diphosphate from 1-deoxy-D-xylulose 5-phosphate
Step 2 of 6: Bifunctional enzyme IspD/IspF, gene ispDF (BMEI0863), UniProt Q8YHD8, EC 2.7.7.60, 4.6.1.12
  2-C-methyl-D-erythritol 4-phosphate + CTP + H(+) = 4-CDP-2-C-methyl-D-erythritol + diphosphate [RHEA:13429]
  4-CDP-2-C-methyl-D-erythritol 2-phosphate = 2-C-methyl-D-erythritol 2,4-cyclic diphosphate + CMP [RHEA:23864]
  Cofactors: a divalent metal cation
  Function: Bifunctional enzyme that catalyzes the formation of 4-diphosphocytidyl-2-C-methyl-D-erythritol from CTP and 2-C-methyl-D-erythritol 4-phosphate (MEP) (IspD), and catalyzes the conversion of 4-diphosphocytidyl-2-C-methyl-D-erythritol 2-phosphate (CDP-ME2P) to 2-C-methyl-D-erythritol 2,4-cyclodiphosphate (ME-CPP) with a corresponding release of cytidine 5-monophosphate (CMP) (IspF).
  Evidence for the pathway: by sequence model
Step 3 of 6: 4-diphosphocytidyl-2-C-methyl-D-erythritol kinase, gene ispE (BMEI1537), UniProt Q8YFI3, EC 2.7.1.148
  4-CDP-2-C-methyl-D-erythritol + ATP = 4-CDP-2-C-methyl-D-erythritol 2-phosphate + ADP + H(+) [RHEA:18437]
  Evidence for the pathway: by sequence model
Step 4 of 6: Bifunctional enzyme IspD/IspF, gene ispDF (BMEI0863), UniProt Q8YHD8, EC 2.7.7.60, 4.6.1.12
  2-C-methyl-D-erythritol 4-phosphate + CTP + H(+) = 4-CDP-2-C-methyl-D-erythritol + diphosphate [RHEA:13429]
  4-CDP-2-C-methyl-D-erythritol 2-phosphate = 2-C-methyl-D-erythritol 2,4-cyclic diphosphate + CMP [RHEA:23864]
  Cofactors: a divalent metal cation
  Function: Bifunctional enzyme that catalyzes the formation of 4-diphosphocytidyl-2-C-methyl-D-erythritol from CTP and 2-C-methyl-D-erythritol 4-phosphate (MEP) (IspD), and catalyzes the conversion of 4-diphosphocytidyl-2-C-methyl-D-erythritol 2-phosphate (CDP-ME2P) to 2-C-methyl-D-erythritol 2,4-cyclodiphosphate (ME-CPP) with a corresponding release of cytidine 5-monophosphate (CMP) (IspF).
  Evidence for the pathway: by sequence model
Step 5 of 6: 4-hydroxy-3-methylbut-2-en-1-yl diphosphate synthase (flavodoxin), gene ispG (BMEI0269), UniProt Q8YJ17, EC 1.17.7.3
  (2E)-4-hydroxy-3-methylbut-2-enyl diphosphate + oxidized [flavodoxin] + H2O + 2 H(+) = 2-C-methyl-D-erythritol 2,4-cyclic diphosphate + reduced [flavodoxin] [RHEA:43604]
  Cofactors: [4Fe-4S] cluster
  Evidence for the pathway: by sequence model
Step 6 of 6: 4-hydroxy-3-methylbut-2-enyl diphosphate reductase, gene ispH (BMEI1459), UniProt Q8YFR1, EC 1.17.7.4
  isopentenyl diphosphate + 2 oxidized [2Fe-2S]-[ferredoxin] + H2O = (2E)-4-hydroxy-3-methylbut-2-enyl diphosphate + 2 reduced [2Fe-2S]-[ferredoxin] + 2 H(+) [RHEA:24488]
  dimethylallyl diphosphate + 2 oxidized [2Fe-2S]-[ferredoxin] + H2O = (2E)-4-hydroxy-3-methylbut-2-enyl diphosphate + 2 reduced [2Fe-2S]-[ferredoxin] + 2 H(+) [RHEA:24825]
  Cofactors: [4Fe-4S] cluster
  Function: Catalyzes the conversion of 1-hydroxy-2-methyl-2-(E)-butenyl 4-diphosphate (HMBPP) into a mixture of isopentenyl diphosphate (IPP) and dimethylallyl diphosphate (DMAPP). Acts in the terminal step of the DOXP/MEP pathway for isoprenoid precursor biosynthesis.
  Evidence for the pathway: by sequence model
